Fibronectin-binding protein B (gene FNBB, UniProt A0A0H2XKG3, HMDBP13394)

Organism: Staphylococcus aureus subsp. aureus USA300
Specific function: Multifunctional protein which promotes bacterial attachment to fibrinogen, elastin and fibronectin (PubMed:15234962, PubMed:21569203, PubMed:27387503). Promotes also the accumulation phase and the primary attachment phase of biofilm formation (PubMed:24628034). In addition, protects against the antimicrobial activity of histones. Mechanistically, captures histones and prevents them from reaching the bacterial membrane and simultaneously binds plasminogen, thereby promoting its conversion to plasmin to destroy the bound histones (PubMed:30622139, PubMed:27387503).
Domains: Big_8 (PF17961), Gram_pos_anchor (PF00746), SdrG_C_C (PF10425), YSIRK_signal (PF04650), Fn_bind (PF02986)

Associated metabolites:
Elastin

Pathways:
Bacterial invasion of epithelial cells (map05100)

Gene Ontology:
Biological process: pathogenesis; cell adhesion
Cellular component: cell wall; extracellular region

References:
PMID 16517273, PMID 15234962, PMID 21569203, PMID 24628034, PMID 27387503, PMID 30622139